Organism: Rhodopseudomonas palustris (strain HaA2)

Sub-pathway: succinate from succinyl-CoA (ligase route)
Step 1 of 1: Succinate--CoA ligase [ADP-forming] subunit beta, gene sucC (RPB_0280), UniProt Q2J3G9, EC 6.2.1.5
  succinyl-CoA + ADP + phosphate => succinate + ATP + CoA [RHEA:17661]
  succinyl-CoA + GDP + phosphate => GTP + succinate + CoA [RHEA:22120]
  Cofactors: Mg(2+)
  Evidence for the pathway: by sequence model

Pathway: tricarboxylic acid cycle (carbohydrate metabolism) in Rhodopseudomonas palustris (strain HaA2).
